a holo [ClbN polyketide synthase] (cpd48669) in ModelSEED biochemistry

formula C14H26N3O8PR2S, charge 0; SMILES *[NH2+][C@@H](COP(=O)([O-])OCC(C)(C)[C@@H](O)C(=O)NCCC(=O)NCCS)C(*)=O

MetaCyc ClbN-PKS

Formed in:
- an L-alanyl-[ClbB polyketide synthase] + myristoyl-D-asparaginyl-[ClbN polyketide synthase] <=> H+ + a holo [ClbN polyketide synthase] (rxn57644)
Consumed in:
- (L-asparaginyl)adenylate + a holo [ClbN polyketide synthase] <=> AMP + H+ (rxn57983)
- ATP + L-Asparagine + a holo [ClbN polyketide synthase] <=> PPi + AMP (rxn58327)